ESRG
Organism: Homo sapiens
Identifier: Q1W209
Protein name: Embryonic stem cell-related gene protein

Regulation collected from pathway and interaction resources:
POU5F1 (POU domain, class 5, transcription factor 1) induces transcription of ESRG [ExTRI, NTNU.Curated; PMID 17803967]

Intercellular roles and location: intracellular